Organism: Salmonella enterica subsp. enterica serovar Paratyphi A str. ATCC 9150
EC: 7.4.2.11
Specific function: Part of the ABC transporter complex MetNIQ involved in methionine import. Responsible for energy coupling to the transport system.
Domains: ABC_tran (PF00005), NIL (PF09383)

Pathways
ABC transporters (map02010)

Gene Ontology
Cellular component: plasma membrane; Gram-negative-bacterium-type cell wall
Molecular function: ATP binding; ABC-type D-methionine transporter activity

References
PMID 15531882

Protein: Methionine import ATP-binding protein MetN 1 (gene METN1, UniProt Q5PID0, HMDBP13332)